CD93 (Homo sapiens): relations recorded in Comparative Toxicogenomics Database
Gene-to-gene relations here were derived automatically, often by joining two papers through a shared chemical. They need not mean that one gene acts on the other.

CD93 has its expression controlled by NOG [PMID 27188386].
CD93 has its state changed by SLC10A1 [PMID 27129696, 32209977].
CD93 is affected by 2,3,7,8-tetrachlorodibenzodioxine [PMID 27913140, 32109520]; all-trans-retinoic acid [PMID 33167477]; benzo[a]pyrene [PMID 27901495]; bis(2-chloroethyl) sulfide [PMID 11428648]; cobalt dichloride [PMID 19320972, 23052192]; dorsomorphin [PMID 27188386]; doxorubicin [PMID 29803840]; fluorescein 5-isothiocyanate; leflunomide [PMID 28988120]; methotrexate [PMID 17400583]; nickel atom [PMID 23195993, 24768652]; paracetamol [PMID 17093179, 21420995]; phenylmercury acetate [PMID 26272509, 27188386]; protein kinase inhibitor [PMID 28003376]; quercetin [PMID 21632981]; sodium dichromate [PMID 17685462]; triclosan [PMID 30510588, 34523531]; valproic acid [PMID 25979313, 27188386, 28001369, 29154799, 29427782]; vorinostat [PMID 27188386].